Relations of Homo sapiens RPS2P37 in Comparative Toxicogenomics Database, through Pathway Commons

RPS2P37 is affected by benzo[a]pyrene [PMID 32234424].